RAB40A (Homo sapiens): relations recorded in Comparative Toxicogenomics Database
Pathway Commons computed the links between genes from records about chemicals. Many just mean that two genes share a chemical or a treatment in the cited papers.

RAB40A is affected by CGP 52608 [PMID 28238834]; Copper [PMID 24690739]; Resveratrol [PMID 23557933]; aflatoxin B1 [PMID 27153756]; benzo[a]pyrene [PMID 27901495]; disulfiram [PMID 24690739]; valproic acid [PMID 29154799].
RAB40A is in a complex with RORA.